MK 0591
Canis lupus familiaris, Comparative Toxicogenomics Database, MeSH C078266

Interactions in context:
- MK 0591 binds to and results in decreased activity of ALOX5AP protein (PMID 8147271)
